Plcl1, phospholipase C-like 1 (Mus musculus)
============================================

Lipid-related gene in the LIPID MAPS Proteome Database (LMP003604). Gene ID 227120. UniProt Q3USB7.

Synonyms: C230017K02Rik; PLC-L; PLC-L1; PLCE; PLCL; PLDL1; PRIP; PRIP-1
Map Location: 1 C1.2-C1.3 1
Function: Involved in an inositol phospholipid-based intracellular signaling cascade. Shows no PLC activity to phosphatidylinositol 4,5-bisphosphate and phosphatidylinositol. Component in the phospho-dependent endocytosis process of GABA A receptor. Acts as a inhibitor of PPP1C (By similarity). Involved in the assembly and/or the trafficking of gamma-2 subunit-containing GABA A receptors. {ECO:0000250, ECO:0000269 PubMed:16854455, ECO:0000269 PubMed:17301177}.
Ptm: Phosphorylated by the catalytic subunit of PKA. Phosphorylation of Thr-94 resulted in dissociation of PPP1C from PRIP1. {ECO:0000269 PubMed:15306641}.
Similarity: Contains 1 C2 domain. {ECO:0000255 PROSITE- ProRule:PRU00041}.
Similarity: Contains 1 PH domain. {ECO:0000255 PROSITE- ProRule:PRU00145}.
Similarity: Contains 1 PI-PLC X-box domain. {ECO:0000255 PROSITE- ProRule:PRU00270}.
Similarity: Contains 1 PI-PLC Y-box domain. {ECO:0000255 PROSITE- ProRule:PRU00271}.
Subcellular Location: Cytoplasm {ECO:0000250}.
Subunit: Interacts with PPP2CA, Ins(1,4,5)P3, Ins(1,4,5,6)P4 GABARAP, GABA receptor beta subunits, GABA receptor gamma-2 subunits and PPP1C (By similarity). May form a ternary complex with GABA receptor beta subunit and GABARAP. The formation of a ternary complex with GABA receptor beta subunit and GABARAP could be the key step for facilitating the association of GABARAP with the GABA receptor gamma-2 subunit and to allow it to be transported at the right destination. {ECO:0000250}.
KEGG pathways: GABAergic synapse
GO function: GABA receptor binding (ISO); calcium ion binding (IEA); inositol 1,4,5 trisphosphate binding (IEA); phosphatidylinositol phospholipase C activity (IEA); signal transducer activity (IEA)
GO process: gamma-aminobutyric acid signaling pathway (IGI); intracellular signal transduction (IEA); lipid metabolic process (IEA); positive regulation of receptor binding (IGI); regulation of peptidyl-serine phosphorylation (IGI); regulation of synaptic transmission, GABAergic (IMP)
GO component: cytoplasm (IEA); plasma membrane (IDA)
Domains: C2 domain; EF-hand domain pair; Inactive phospholipase C-like protein 1; PLC-like phosphodiesterase, TIM beta/alpha-barrel domain; Phosphoinositide phospholipase C family; Phospholipase C, phosphatidylinositol-specific , X domain; Phospholipase C, phosphatidylinositol-specific, Y domain; Phospholipase C, phosphoinositol-specific, EF-hand-like; Pleckstrin homology domain; Pleckstrin homology-like domain